dTDP-α-D-forosamine biosynthesis

Source: MetaCyc pathway diagram

Identifier: PWY-6808

Processes:
1. dTTP + α-D-glucopyranose 1-phosphate + H+ <=> dTDP-α-D-glucose + diphosphate
   catalysed by: JadQ; glucose-1-phosphate thymidylyltransferase; GerD; OleS; NovV; RfbA; MegL; RffH; RmlA; MtmD; RfbA (needs or is activated by Mg2+) (inhibited by UDP-D-glucose, dTDP-β-L-rhamnose, diphosphate, dTDP-α-D-glucose); Gtt; DnmL
2. dTDP-α-D-glucose => dTDP-4-dehydro-6-deoxy-α-D-glucopyranose + H2O
   catalysed by: RmlB; GerE; DesIV; dTDP-glucose-4,6-dehydratase; Gdh (needs or is activated by NAD+) (inhibited by dTDP, dTTP); NovT; OleE; RavE; dTDP-glucose 4,6-dehydratase; Gdh (needs or is activated by NAD+); MtmE; RffG; RfbB (needs or is activated by NAD+) (inhibited by R'C(R)SH, TDP-6-deoxy-D-glucose); JadT; DnmM; MegM
3. dTDP-4-dehydro-6-deoxy-α-D-glucopyranose => dTDP-2,6-dideoxy-D-glycero-hex-2-enos-4-ulose + H2O + H+
   catalysed by: MegT; OleV; SACE_0717; JadO; EvaA; MtmV; SpnO
4. dTDP-2,6-dideoxy-D-glycero-hex-2-enos-4-ulose + H+ => dTDP-3,4-didehydro-2,6-dideoxy-α-D-glucose
5. NADPH + dTDP-3,4-didehydro-2,6-dideoxy-α-D-glucose + H+ => dTDP-4-dehydro-2,6-dideoxy-α-D-threo-hexopyranose + NADP+
   catalysed by: JadP; SpnN; OleW
6. dTDP-4-dehydro-2,6-dideoxy-α-D-threo-hexopyranose + 2 H+ + 2 a reduced ferredoxin [iron-sulfur] cluster => 2 an oxidized ferredoxin [iron-sulfur] cluster + H2O + dTDP-4-dehydro-2,3,6-trideoxy-α-D-hexopyranose
   catalysed by: SpnQ
7. dTDP-4-dehydro-2,3,6-trideoxy-α-D-hexopyranose + glu <=> 2-oxoglutarate + dTDP-4-amino-2,3,4,6-tetradeoxy-α-D-erythro-hexopyranose
   catalysed by: SpnR
8. dTDP-4-amino-2,3,4,6-tetradeoxy-α-D-erythro-hexopyranose + SAM => H+ + dTDP-N-monodesmethyl-α-D-forosamine + SAH
9. SAM + dTDP-N-monodesmethyl-α-D-forosamine => dTDP-α-D-forosamine + H+ + SAH
